MNXR204528: reaction in the MetaNetX namespace

Reaction: CTP (MNXM1103718) + 1,2-di-(7Z-tetradecenoyl)-sn-glycero-3-phosphate(2-) (MNXM1413264) + H(+) (MNXM1) = diphosphate (MNXM11) + CDP-1,2-di-(7Z-tetradecenoyl)-sn-glycerol(2-) (MNXM1413271)
Mass and charge balanced.

The same reaction in each source database:
- VMH DASYN141: h + CTP + 1,2-ditetradec-7-enoyl-sn-glycerol 3-phosphate => Diphosphate + CDP-1,2-ditetradec-7-enoylglycerol
